Ortholog: cytochrome P450 family 4 subfamily F8
KEGG ortholog K17728
Symbol: CYP4F8
EC: 1.14.14.1

Reactions catalysed
* Arachidonate + [Reduced NADPH---hemoprotein reductase] + Oxygen <=> 19(S)-HETE + [Oxidized NADPH---hemoprotein reductase] + H2O (R07046)

Pathways
* Arachidonic acid metabolism (map00590)
* Metabolic pathways (map01100)

Functional classification
* KEGG Orthology (KO) > Brite Hierarchies > Protein families: metabolism > Cytochrome P450
* Enzymes > 1. Oxidoreductases > 1.14  Acting on paired donors, with incorporation or reduction of molecular oxygen > 1.14.14  With reduced flavin or flavoprotein as one donor, and incorporation of one atom of oxygen into the other donor > 1.14.14.1  unspecific monooxygenase
* Cytochrome P450 > Cytochrome P450, animal type > CYP4 family

Genes in model organisms
* Homo sapiens (human): CYP4F8

References
* Bylund J et al. Gene expression of a novel cytochrome P450 of the CYP4F subfamily in human seminal vesicles. Biochem Biophys Res Commun 261:169-74 (1999) doi:10.1006/bbrc.1999.1011
